Organism: Sphingobacterium multivorum

Member: Serine palmitoyltransferase, gene spt, UniProt A7BFV6, EC 2.3.1.50
  L-serine + hexadecanoyl-CoA + H(+) => 3-oxosphinganine + CO2 + CoA [RHEA:14761] PMID:17557831
  Cofactors: pyridoxal 5'-phosphate
  Location: Cytoplasm. Cell inner membrane; Peripheral membrane protein
  Evidence for the pathway: curator inference (PMID:17557831)

Pathway: sphingolipid metabolism (lipid metabolism) in Sphingobacterium multivorum.
